Organism: Homo sapiens
Source: PhosphoSitePlus regulatory sites

Modified sites with a known effect (2):
- K210 sumoylation: CLERAGQkLEPLAYC | function: molecular association, regulation; methylation | process: cell differentiation, inhibited; chromatin organization, altered; transcription, inhibited | protein binding: EHMT2 (induced) | note: induces histone dimethylation, induces recruitment of EHMT2 to promoters through binding to EHMT2 | PMID 23637228
- K266 sumoylation: GASRVTIkQEPPGED | function: molecular association, regulation; methylation | process: cell differentiation, inhibited; chromatin organization, altered; transcription, inhibited | protein binding: EHMT2 (induced) | note: induces histone dimethylation, induces recruitment of EHMT2 to promoters through binding to EHMT2 | PMID 23637228

Protein: BHLHE41 (basic helix-loop-helix family member e41)
UniProt: Q9C0J9
